SynGO synapse annotation of Gpc6
Organism: Rattus norvegicus
Type: Gene Ontology causal activity model
Rationale: GPC6 is sufficient to increase surface clustering of GluA1 AMPA receptors and to induce structural synapse formation. 21/2/2018 Pim - GPC6 is a protein secreted by astrocytes.. Experimental description: Methods Purification and culture of RGCs and astrocytes RGCs were purified by sequential immunopanning to greater than 99% purity from P5-P7 Sprague-Dawley rats.

Annotated activities:
1. activity of Gpc6 [RNAi, cell-based assay, confocal microscopy, over expression analysis, patch-clamp recording: PMID 22722203]
   part of: regulation of neurotransmitter receptor localization to postsynaptic specialization membrane (occurs in glutamatergic synapse (part of retina)) [PMID 22722203]

Gene products: Gpc6